EC 3.5.99.7: 1-aminocyclopropane-1-carboxylate deaminase (BRENDA) (part 1 of 6)
Reaction: 1-aminocyclopropane-1-carboxylate + H2O = 2-oxobutanoate + NH3
Class: Hydrolases > Acting on carbon-nitrogen bonds, other than peptide bonds > In other compounds
Synonyms: 1-aminocyclopropane-1-carboxylate deaminase, 1-aminocyclopropane-1-carboxylate endolyase (deaminating), 1-aminocyclopropane-1-carboxylic acid deaminase, 1-aminocyclopropane-1-carboxylic acid-deaminase, ACC deaminase, ACC-deaminase, ACCD, ACD, AcdS, ACPC deaminase, deaminase, 1-aminocyclopropane-1-carboxylate, EC 4.1.99.4, More
KEGG pathways: Cysteine and methionine metabolism
MetaCyc pathways: L-isoleucine biosynthesis I (from threonine); L-methionine degradation II; L-threonine degradation I; hypoglycin biosynthesis

Protein in Pseudomonas putida: GR12-2; strain UW3, strain UW1 [Penrose 1997]; GR12-2 [Jacobson 1994]; strains GR12-2, ATCC 17399 [Penrose 2001]; strains Bm3, Am2 [Belimov 2002]; studied in [Hontzeas 2004, Cheng 2007, Cheng 2008, Rodriguez 2008, Gamalero 2008, Jalili 2008, Todorovic 2008, Hao 2010, Gontia-Mishra 2017]; biotype A [Shaharoona 2006]; expression in Brassica napus [Sergeeva 2006]; biotype A, A7 [Shaharoona 2007]; strain N21 [Zahir 2009]; acdS (Q5PWZ8) [Nascimento 2014, Subramanian 2015, Kong 2015]
Natural substrates and products in Pseudomonas putida: 1-aminocyclopropane-1-carboxylate + H2O -> 2-oxobutanoate + NH3 [Penrose 1997, Zahir 2009, Nascimento 2014, Kong 2015, Gontia-Mishra 2017]; 1-aminocyclopropane-1-carboxylate + H2O -> 2-oxobutanoate + NH3 (the enzyme is thought to be intimately involved in the mechanism that the bacterium uses to promote root elongation in developing Canola seedlings. The enzyme is inducible by 1-aminocyclopropane-1-carboxylate and contains a basal level of constitutively expressed enzyme activity) [Jacobson 1994]; the enzyme improves the growth of canola plants after infection with Pseudomonas putida strain UW4 conferring salt tolerance to the plants, overview [Cheng 2007]; 1-aminocyclopropane-1-carboxylate + H2O -> 2-oxobutyrate + NH3 (the enzyme converts the precursor of ethylene production to 2-oxobutanoate and abolishes the response to ethylene in etiolated pea seedlings, which occurs after application of 1-aminocyclopropane-1-carboxylate in absence of the ACC deaminase, overview) [Shaharoona 2007]; 1-aminocyclopropane-1-carboxylate + H2O -> alpha-ketobutyrate + NH3 (ACC is the immediate precursor of the plant hormone ethylene, an important mediator of plant growth and development) [Cheng 2008]; leucine-responsive regulatory protein is a potential regulator of ACC deaminase transcription [Cheng 2008]; 1-aminocyclopropane-1-carboxylate + H2O -> alpha-ketobutyrate + NH3 (ACC deaminase-producing bacteria play an important role in the alleviation of different types of stress in plants, including the effect of heavy metals) [Rodriguez 2008]; Canola plants inoculating with the HS-2 strain produce an increase in plant biomass as well as in nickeln uptake by shoots and roots. [Rodriguez 2008]; The presence of the ACC deaminase gene in the transgenic plant as well as the inoculation with Pseudomonas putida strain HS-2 improves the percentage emergence of the plants in the presence of the high nickel concentration (2.9 mg Ni/g dry soil) of this soil. [Rodriguez 2008]; 1-aminocyclopropane-1-carboxylate + H2O -> alpha-ketobutyrate + NH3 (lowering the phytohormone ethylene levels in plants) [Gamalero 2008]; mycorrhizal colonization, as well as arbuscule abundance, is significantly stimulated by Pseudomonas putida UW4 AcdS+, but not by the AcdS mutant, on cucumber. [Gamalero 2008]; 1-aminocyclopropane-1-carboxylate + H2O -> 2-oxobutanoate + NH3 (a precursor for ethylene production in plants) [Jalili 2008]; ACC deaminase stimulates root growth of plants in a coordinated fashion. Bacterial isolates with ACC deaminase activity reduce seed germination and root length in Canola cultivars under stress by treatment with the bacterial suspension. [Jalili 2008]
Natural substrates and products in Pseudomonas putida: ACC deaminase-producing bacteria are able to inhibit the effect of ethylene on the auxin transduction pathway [Jalili 2008]; 1-aminocyclopropane-1-carboxylate + H2O -> alpha-ketobutyrate + NH3 (activity of the mutants, immediate precursor of ethylene in plants) [Todorovic 2008]; D-cysteine + H2O -> sulfide + NH3 + pyruvate [Todorovic 2008]; Site-directed mutagenesis shows that altering two amino acid residues at the same positions within the predicted active site serves to change the enzyme from D-cysteine desulfhydrase to deaminase from Pseudomonas putida UW4 the enzyme is converted into D-cysteine desulfhydrase. [Todorovic 2008]
Substrates and products in Pseudomonas putida: 1-aminocyclopropane-1-carboxylate + H2O -> 2-oxobutanoate + NH3 [Jacobson 1994, Belimov 2002, Hontzeas 2004, Hao 2010]; 1-aminocyclopropane-1-carboxylate + H2O -> 2-oxobutyrate + NH3 [Shaharoona 2007]; D-cystine + H2O -> ? [Nascimento 2014]
Cofactors in Pseudomonas putida: pyridoxal 5'-phosphate (ACC deaminase binds one pyridoxal phosphate (PLP) molecule at each subunit via a conserved lysine residue.) [Todorovic 2008]; pyridoxal 5'-phosphate [Zahir 2009]
Metals and ions in Pseudomonas putida: Ni2+ (examined strains are tolerant nickel concentrations of up to 13.2 mM in the culture medium) [Rodriguez 2008]; The bacteria are able to utilize 1-aminocyclopropane-1-carboxylate as the sole N-source, at a concentration of 5 g/l of NaCl [Jalili 2008]
Inhibitors (-) in Pseudomonas putida: aminooxyacetic acid (0.005-1 mM, enzymatic activity is progressively inhibited as the aminooxyacetic acid concentration is increased) [Todorovic 2008]
KM in Pseudomonas putida: 3.4 mM for 1-aminocyclopropane-1-carboxylate (pH 8.0, 22°C) [Hontzeas 2004]; 0.34 mM for D-cysteine (double mutant Pseudomonas putida E295S+L322T) [Todorovic 2008]; 0.34 mM for D-Cystine (mutant enzyme E295S/L322T, pH and temperature not specified in the publication) [Nascimento 2014]; 3.4 mM for 1-aminocyclopropane-1-carboxylate (wild type enzyme, pH and temperature not specified in the publication) [Nascimento 2014]
kcat in Pseudomonas putida: 146 s-1 for 1-aminocyclopropane-1-carboxylate (pH 8.0, 22°C) [Hontzeas 2004]; 654 s-1 for D-cysteine (double mutant Pseudomonas putida E295S+L322T) [Todorovic 2008]
Specific activity in Pseudomonas putida: 0.0183 µmol/min/mg (strain FT-4) [Rodriguez 2008]; 0.0317 µmol/min/mg (strain HS-2) [Rodriguez 2008]; 0.0483 µmol/min/mg (strain FT-1) [Rodriguez 2008]; 0.0578 µmol/min/mg (strain FT-3) [Rodriguez 2008]; 2.305, ACC deaminase acitivity in strain 4 (micromol alpha-keto butyrate/mg/h) [Jalili 2008]; 2.409 , ACC deaminase acitivity in strain 11 (micromol alpha-keto butyrate/mg/h) [Jalili 2008]; 2.981, ACC deaminase acitivity in strain 159 (micromol alpha-keto butyrate/mg/h) [Jalili 2008]; 5.030, ACC deaminase acitivity in strain 108 (micromol alpha-keto butyrate/mg/h) [Jalili 2008]; activity below detection, ACC deaminase activity in double mutant E295S/L322T [Todorovic 2008]; 0.001594 µmol/min/mg (D-cysteine desulfhydrase activity in wild-type enzyme) [Todorovic 2008]; 0.00819 µmol/min/mg (ACC deaminase activity in mutant E295S) [Todorovic 2008]; 0.0356 µmol/min/mg (D-cysteine desulfhydrase activity in mutant E295S) [Todorovic 2008]; 0.1475 µmol/min/mg (D-cysteine desulfhydrase activity in double mutant E295S+L322T) [Todorovic 2008]; 2.812 µmol/min/mg (ACC deaminase activity in wild-type enzyme) [Todorovic 2008]; 0.056 µmol/min/mg (enzyme in strain UW4, pH and temperature not specified in the publication) [Kong 2015]
Function in Pseudomonas putida: physiological function (inoculation of wheat seedlings with rhizobacteria containing ACC-deaminase increases the plant height significantly under salt-stressed conditions, significantly affects the 100-grain weight of wheat at high and low salinity levels, increases the grain yield, and significantly improves the K+/Na+ at all salinity levels compared to control) [Zahir 2009]; physiological function (the presence of active Pseudomonas putida UW4 ACC deaminase in Agrobacterium tumefaciens reduces ethylene levels produced by plant tissues during the process of infection and cocultivation, and significantly increases the transformation efficiency of three commercial Brassica napus cultivars (Westar, Hyola 401 and 4414RR). ACC deaminase has no effect on the growth of Agrobacterium tumefaciens during the cocultivation process) [Hao 2010]; physiological function (recombinant expression of the exogenous 1-aminocyclopropane-1-carboxylate deaminase gene from Pseudomonas putida in psychrotolerant bacteria, i.e. acdS-deficient Flavobacterium sp. strain OR306 and Pseudomonas frederiksbergensis strain OS211, modulates ethylene metabolism and cold-induced genes in tomato under chilling stress. Physiologically evolved stress ethylene and its transcription factors play a role in regulation of cold-induced genes, e.g. LeCBF1 and LeCBF3) [Subramanian 2015]; physiological function (effect of bacterial ACC deaminase overproduction on Medicago lupulina plants growth and nodulation, overview. The biomass production is significantly increased in the plants inoculated with Sinorhizobium meliloti overexpressing the Pseudomonas putida enzyme (pRKACC) or co-inoculated with wild-type Sinorhizobium meliloti and Pseudomonas putida UW4 in comparison with the plants inoculated with wild-type Sinorhizobium meliloti. The dry weight of aerial parts of plants inoculated with Sinorhizobium meliloti overexpressing the Pseudomonas putida enzyme (pRKACC) are enhanced by 31.6 % in the presence of 200 mg/kg Cu2+, and by 54.4 % in the presence of 400 mg/kg Cu2+, as compared with the plants inoculated with wild-type Sinorhizobium meliloti. The dry weight of roots is also significantly increased by 34.6 and 39.4 % in the pRKACC-strain inoculated plants treated with 200 and 400 mg/kg Cu2+. Similarly, a significant increase is also observed in the biomass production of plants co-inoculated with wild-type Sinorhizobium meliloti and Pseudomonas putida UW4) [Kong 2015]; evolution (ACC deaminase producing plant growth promoting rhizobacteria (PGPR) are isolated from the rhizosphere of Triticum aestivum var. Lok-1 and identified using 16S rRNA gene sequence analysis. Isolates are evaluated for various direct and indirect plant growth promoting (PGP) traits. 38 ACC deaminase producing PGPR are isolated which belonged to 12 distinct genera and falling into four phyla gamma-proteobacteria, beta-proteobacteria, Flavobacteria and Firmicutes. Klebsiella sp. is the most abundant genera and followed by Enterobacter sp.) [Gontia-Mishra 2017]
Function in Pseudomonas putida: metabolism (all the PGPR isolates register phosphate and zinc solubilization accompanied by drop in pH of the medium) [Gontia-Mishra 2017]
Localisation in Pseudomonas putida: cytoplasm [Jacobson 1994]
Source tissue in Pseudomonas putida: cell culture (four different morphotypes of biovar B, strain HS-2 and the strain UW4 as control strain) [Rodriguez 2008]; cell culture (strain UW4 AcdS+ (ability to synthesize ACC deaminase and indole acetic acid) and its mutant strain AcdS-) [Gamalero 2008]; cell culture [Jalili 2008]; cell culture (strain UW4) [Todorovic 2008]
Variants in Pseudomonas putida: G44D (completely inactive, CD spectrum is identical to wild-type) [Hontzeas 2004]; construction of a disruption mutant deficient of enzyme activity by insertion of a tetracycline resistance gene into the the coding region of the chromosomal copy of the ACC deaminase gene [Cheng 2007]; E295S (by site-directed mutagenesis, the Pseudomonas putida UW4 single mutant is constructed using pET30a (+) with the full-length ACC deaminase as the template) [Todorovic 2008]; E295S/L322T (the double mutant is constructed using the E295S mutant as the template) [Todorovic 2008]; E295S/L322T (the mutations lead to a loss of enzyme activity against 1-aminocyclopropane-1-carboxylate) [Nascimento 2014]; gene acdS expressing mutant strains are generated from ACCD negative psychrotolerant bacterial strains Flavobacterium sp. OR306 and Pseudomonas frederiksbergensis OS211, isolated from agricultural soil during late winter. After transformation with plasmid pRKACC-acdS, both the strains are able to exhibit ACCD activity in vitro. On exposing tomato plants inoculated with both acdS expressing and wild-type bacteria to one week of chilling treatment at 12/10°C, stress ethylene, ACC accumulation and ACO activity, which are markers of ethylene stress, are significantly reduced in plants inoculated with the acdS gene transformed mutants. In case of plants inoculated with strain OS211-acdS, ethylene emission, ACC accumulation and ACO activity are significantly reduced by 52%, 75.9%, and 23.2%, respectively, compared to uninoculated control plants. Expression analysis of cold-induced LeCBF1 and LeCBF3 genes shows that these genes in the plants are significantly induced by the acdS transformed mutant bacteria in addition to observed reduced expression of ethylene-responsive transcription factor 13 (ETF-13) and ACO genes [Subramanian 2015]
Subunits in Pseudomonas putida: trimer (3 * 35000, SDS-PAGE) [Jacobson 1994]; x * 42000, SDS-PAGE, x * 41848, mass spectroscopy, x * 41842, calculated [Hontzeas 2004]
Molecular weight in Pseudomonas putida: 35000 Da (3 * 35000, SDS-PAGE) [Jacobson 1994]; 105000 Da (gel filtration) [Jacobson 1994]; 41842 Da (x * 42000, SDS-PAGE, x * 41848, mass spectroscopy, x * 41842, calculated) [Hontzeas 2004]; 41848 Da (x * 42000, SDS-PAGE, x * 41848, mass spectroscopy, x * 41842, calculated) [Hontzeas 2004]; 42000 Da (x * 42000, SDS-PAGE, x * 41848, mass spectroscopy, x * 41842, calculated) [Hontzeas 2004]
pH optimum in Pseudomonas putida: 8.5 [Jacobson 1994]; 8 [Hontzeas 2004]; 8 (assay at) [Todorovic 2008]; 7.2 (assay at) [Subramanian 2015]
pH range in Pseudomonas putida: 7.5-9.5 (pH 7.5: about 45% of maximal activity, pH 9.5: 20% of maximal activity) [Jacobson 1994]; 6.5 (no activity below) [Hontzeas 2004]
Temperature optimum in Pseudomonas putida: 30 °C [Penrose 1997, Jacobson 1994]; 37 °C (assay at) [Todorovic 2008]; 30 °C (assay at) [Subramanian 2015]
Temperature range in Pseudomonas putida: 15 °C (15°C: about 50% of maximal activity, 40°C: about 35% of maximal activity) [Jacobson 1994]
Thermal stability in Pseudomonas putida: 60 °C (melting temperature) [Hontzeas 2004]
Cloning in Pseudomonas putida: Using non-transformed canola (Brassica napus) or canola transformed with the ACC deaminase gene from Pseudomonas putida UW4. The transformed canola line has two copies of the ACC deaminase gene under the control of the rootspecific Agrobacterium rhizogenes promoter. This homozygous line is created through Agrobacterium tumefaciens transformation of canola callus culture. [Rodriguez 2008]; An ACC deaminase minus mutant (AcdS) is constructed by the insertion of a tetracycline resistance gene into the coding region of the bacterial ACC deaminase gene. [Gamalero 2008]; Pseudomonas putida UW4 ACC deaminase is cloned into the pET30a (+) vector at the EcoRV/HindIII sites. All single and double mutants are constructed using a Phusion Site Directed Mutagenesis Kit. [Todorovic 2008]; gene acdS, functional recombinant expression of the exogenous 1-aminocyclopropane-1-carboxylate deaminase gene from Pseudomonas putida in the psychrotolerant bacteria, acdS negative Flavobacterium sp. strain OR306 and Pseudomonas frederiksbergensis strain OS211 [Subramanian 2015]; gene acdS, recombinant overexpression in Sinorhizobium meliloti strain CCNWSX0020 (ACCC 19736), a Cu-resistant strain isolated from the root nodules of Medicago lupulina plants growing in lead-zinc mine tailings in China, quantitative real-time PCR analysis [Kong 2015]; gene acdS, DNA and amino acid sequence determination and analysis, genotyping [Gontia-Mishra 2017]
Purification in Pseudomonas putida: partial [Jacobson 1994]; Recombinant protein expressed with an N-terminal 6xHis-tag is purified under native/non-denaturing conditions using Ni-NTA Superflow resin. [Todorovic 2008]
Application in Pseudomonas putida: agriculture (in presence of enzyme-containing bacteria, growth of canola seedlings is enhanced and the 1-aminocyclopropane-1-carboxylic acid levels in these roots are lowered) [Penrose 2001]; agriculture (increase of root elongation by 1-aminocyclopropane-1-carboxylic acid using bacteria depends significantly on nutrient status of the plant) [Belimov 2002]; agriculture (inoculation of Zea mays or Vigna radiata with isolate of Pseudomonas putida showing high enzymic activity results in 2fold increase in fresh biomass of seedling, root and shoot growth as well as nodulation are promoted) [Shaharoona 2006]; agriculture (expression of enzyme in Brassica napus provides the transgenic calona lines with tolerance to the inhibitory effects of salt stress, with the root-specific promoter rolD being the most effective. Improved salt tolerance is most likely due to decreased synthesis of stress ethylene) [Sergeeva 2006]; agriculture (bacterial strains that contain ACC deaminase confer salt tolerance to plants by lowering salt induced ethylene synthesis) [Cheng 2007]
Names used in Pseudomonas putida: ACC deaminase [Cheng 2007, Cheng 2008, Rodriguez 2008, Gamalero 2008, Jalili 2008, Todorovic 2008, Zahir 2009, Hao 2010, Nascimento 2014, Subramanian 2015, Kong 2015, Gontia-Mishra 2017]; ACC-deaminase [Shaharoona 2007]; 1-aminocyclopropane-1-carboxylate deaminase [Cheng 2008, Rodriguez 2008, Gamalero 2008]; EC 4.1.99.4 (formerly) [Cheng 2008]; 1-aminocyclopropane-1-carboxylic acid-deaminase [Zahir 2009]; 1-aminocyclopropane-1-carboxylic acid deaminase [Hao 2010]; AcdS [Nascimento 2014, Subramanian 2015, Kong 2015]

Protein in Pseudomonas sp.: studied in [Penrose 1997, Erion 1987, Honma 1986, Honma 1985, Liu 1984, Hill 1984, Honma 1983, Walsh 1981, Honma 1979, Honma 1978, Li 1996, Belimov 2002, Zhao 2003, Nonaka 2008, Thibodeaux 2011, Nascimento 2014]; acdS (Q00740) [Karthikeyan 2004]
Reaction and mechanism in Pseudomonas sp.: 1-aminocyclopropane-1-carboxylate + H2O = 2-oxobutanoate + NH3 (stereochemistry) [Liu 1984, Hill 1984]; 1-aminocyclopropane-1-carboxylate + H2O = 2-oxobutanoate + NH3 (ring cleavage is regiospecific and only occurs between the pro-S and the alpha-carbon of 1-aminocyclopropane-1-carboxylate) [Liu 1984]; 1-aminocyclopropane-1-carboxylate + H2O = 2-oxobutanoate + NH3 (mechanism) [Walsh 1981, Zhao 2003]; 1-aminocyclopropane-1-carboxylate + H2O = 2-oxobutanoate + NH3 (ring cleavage of 1-aminocyclopropane-1-carboxylate is a nucleophilic-addition initiated event) [Li 1996]; 1-aminocyclopropane-1-carboxylate + H2O = 2-oxobutanoate + NH3 (ring cleavage is induced by a nucleophilic attack at the pro-S-beta-methylene carbon of substrate, with Tyr294 as the nucleophile. Alternatively, ring opening is acid-catalyzed and may be facilitated by charge relay through pyridoxal 5-phosphate, with Tyr294 as general acid) [Karthikeyan 2004]; 1-aminocyclopropane-1-carboxylate + H2O = 2-oxobutanoate + NH3 (reaction mechanism, detailed overview) [Thibodeaux 2011]
Natural substrates and products in Pseudomonas sp.: 1-aminocyclopropane-1-carboxylate + H2O -> 2-oxobutanoate + NH3 (the enzyme catalyzes the hydrolytic cleavage of 1-aminocyclopropane-1-carboxylate, the immediate precursor of ethylene, and is therefore an inhibitor of ethylene biosynthesis) [Penrose 1997]; 1-aminocyclopropane-1-carboxylate + H2O -> 2-oxobutanoate + NH3 (effective induction by 1-aminocyclopropane-1-carboxylate and 2-aminobutanoate) [Honma 1983]; 1-aminocyclopropane-1-carboxylate + H2O -> 2-oxobutyrate + NH3 [Nonaka 2008]; 1-aminocyclopropane-1-carboxylate + H2O -> 2-oxobutanoate + NH3 [Thibodeaux 2011, Nascimento 2014]
Substrates and products in Pseudomonas sp.: 1-aminocyclopropane-1-carboxylate + H2O -> 2-oxobutanoate + NH3 [Penrose 1997, Erion 1987, Honma 1986, Honma 1985, Liu 1984, Hill 1984, Honma 1983, Walsh 1981, Honma 1979, Honma 1978, Li 1996, Belimov 2002]; 2-vinyl-1-aminocyclopropane-1-carboxylate + H2O -> 2-keto-5-hexenoate + NH3 [Walsh 1981]; coronamic acid + H2O -> 2-oxobutanoate + NH3 (D-coronamic acid) [Honma 1979]; coronamic acid + H2O -> 2-oxobutanoate + NH3 (l-coronamic acid and DL-allocoronamic acid are inactive as substrates) [Honma 1979]; 1-aminocyclopropane-1-carboxylate + H2O -> 2-oxobutanoate + NH3 (the pyridoxal 5'-phosphate-dependent enzyme cleaves the cyclopropane ring of ACC, to give 2-oxobutyric acid and ammonia as products. The pKa of the conserved active site residue, Tyr294, is lowered by a hydrogen bonding interaction with a second conserved residue, Tyr268. This allows Tyr294 to deprotonate the incoming amino group of ACC to initiate the aldimine exchange reaction between ACC and the pyridoxal 5'-phosphate coenzyme and also likely helps to activate Tyr294 for a role as a nucleophile to attack and cleave the cyclopropane ring of the substrate. The Calpha-Cbeta bond cleavage step in the chemical mechanism is at least partially rate-limiting under kcat/Km conditions and is likely preceded in the mechanism by a partially rate-limiting step involving the conversion of a stable gem-diamine intermediate into a reactive external aldimine intermediate that is poised for cyclopropane ring cleavage) [Thibodeaux 2011]; 1-amino-2-vinylcyclopropane-1-carboxylic acid + H2O -> ? [Nascimento 2014]; beta,beta-dichloro-D-alanine + H2O -> ? [Nascimento 2014]; beta,beta-difluoro-D-alanine + H2O -> ? [Nascimento 2014]; beta-chloro-D-alanine + H2O -> ? [Nascimento 2014]; beta-fluoro-D-alanine + H2O -> ? [Nascimento 2014]; D-erythro-2-amino-3-chlorobutyrate + H2O -> ? [Nascimento 2014]; D-serine + H2O -> ? [Nascimento 2014]; D-threo-2-amino-3-fluorobutyrate + H2O -> ? [Nascimento 2014]; D-vinylglycine + H2O -> ? [Nascimento 2014]; DL-coronamic acid + H2O -> ? [Nascimento 2014]; 1-aminocyclopentane-1-carboxylate, L-homoserine, L-Thr, L-Tryp, L-Met, L-Tyr, L-Cys, and L-aminobutyrate are not a functional substrate [Nascimento 2014]; O-acetyl-D-serine + H2O -> ? [Nascimento 2014]
Cofactors in Pseudomonas sp.: pyridoxal 5'-phosphate (pyridoxal 5'-phosphate dependent enzyme) [Honma 1986, Honma 1985, Walsh 1981, Honma 1978]; pyridoxal 5'-phosphate (one mol of subunit contains one mol of pyridoxal 5'-phosphate) [Honma 1986]; pyridoxal 5'-phosphate (2.8 mol of tightly bound pyridoxal 5'-phosphate per mol of enzyme) [Honma 1985]; pyridoxal 5'-phosphate (dependent on) [Thibodeaux 2011]
Inhibitors (-) in Pseudomonas sp.: 1-aminocyclopropanephosphonate [Erion 1987]; 5,5'-dithiobis(2-nitrobenzoic acid) [Honma 1986]; beta-chloro-Ala [Honma 1986, Walsh 1981]; D-Ser (slow inactivation) [Honma 1986]; O-acetyl-D-Ser [Honma 1986, Walsh 1981]; beta-chloro-Ala (mechanism-based inhibition) [Honma 1985]; L-Ala [Honma 1985, Honma 1979]; L-Ser (competitive) [Honma 1985]; Monoiodoacetamide [Honma 1985]; NEM [Honma 1985]; beta-fluoro-D-Ala [Walsh 1981]; D-Ser [Honma 1979]; homoserine [Honma 1979]; L-2-aminobutanoate [Honma 1979]; L-Ser [Honma 1979]; cyclohexylhydrazine [Honma 1978]; KCN [Honma 1978]; NaBH4 [Honma 1978]; NH2CONH-NH2 [Honma 1978]; NH2OH [Honma 1978]; 1-amino-2-methylenecyclopopropane-1-carboxylic acid (irreversible) [Zhao 2003]
KM in Pseudomonas sp.: 4 mM for 2-vinyl-1-aminocyclopropane-1-carboxylate [Walsh 1981]; 9.2 mM for 1-aminocyclopropane-1-carboxylate [Walsh 1981]; 97 mM for D-vinylglycine [Walsh 1981]; 1.5 mM for 1-aminocyclopropane-1-carboxylate [Honma 1978]; steady-state kinetics and pH-dependence, overview [Thibodeaux 2011]; 1.1 mM for beta,beta-difluoro-D-alanine (pH and temperature not specified in the publication) [Nascimento 2014]; 4.4 mM for 1-amino-2-vinylcyclopropane-1-carboxylic acid (pH and temperature not specified in the publication) [Nascimento 2014]; 5.4 mM for beta-Chloro-D-alanine (pH and temperature not specified in the publication) [Nascimento 2014]; 36.2 mM for DL-coronamic acid (pH and temperature not specified in the publication) [Nascimento 2014]; 56 mM for O-acetyl-D-serine (pH and temperature not specified in the publication) [Nascimento 2014]; 97 mM for D-vinylglycine (pH and temperature not specified in the publication) [Nascimento 2014]
kcat in Pseudomonas sp.: 0.6 s-1 for D-vinylglycine (37°C, pH 8.5) [Walsh 1981]; 4.83 s-1 for 1-aminocyclopropane-1-carboxylate (37°C, pH 8.5) [Walsh 1981]; 5.17 s-1 for 2-vinyl-1-aminocyclopropane-1-carboxylate (37°C, pH 8.5) [Walsh 1981]
Specific activity in Pseudomonas sp.: 3.49 µmol/min/mg [Honma 1978]
Variants in Pseudomonas sp.: ACC deaminase enhances Agrobacterium tumefaciens-mediated gene transfer into plant cells, e.g. of Cucumis melo var. cantaloupensis or Arabidopsis thaliana, by converting the direct precursor for ethylene, which inhibits gene transfer, into 2-oxobutanoate, overview [Nonaka 2008]; E295D (site-directed mutagesis, mutant kinetics compared to the wild-type, overview) [Thibodeaux 2011]; Y268F (site-directed mutagesis, mutant kinetics compared to the wild-type, overview) [Thibodeaux 2011]; Y294F (site-directed mutagesis, mutant kinetics compared to the wild-type, overview) [Thibodeaux 2011]
Subunits in Pseudomonas sp.: x * 36500 [Honma 1986]; trimer (3 * 36500, SDS-PAGE) [Honma 1985]
Molecular weight in Pseudomonas sp.: 36500 Da (x * 36500) [Honma 1986]; 110000 Da [Honma 1986]; 36500 Da (3 * 36500, SDS-PAGE) [Honma 1985]; 104000 Da (gel filtration) [Honma 1985, Honma 1978]; 112000 Da (disc gel electrophoresis) [Honma 1985]
pH optimum in Pseudomonas sp.: 8.5 [Honma 1985]; 9 [Honma 1978]; steady-state kinetics and pH-dependence, overview [Thibodeaux 2011]; 7.5 (assay at for wild-type enzyme and mutants E295D and Y294F) [Thibodeaux 2011]; 8.8 (assay at for mutant Y268F) [Thibodeaux 2011]
pH range in Pseudomonas sp.: 7.5-9.7 (about 65% of maximal activity at pH 7.5 and at pH 9.7) [Honma 1985]
Temperature optimum in Pseudomonas sp.: 25 °C (assay at) [Thibodeaux 2011]
Crystal structure in Pseudomonas sp.: in complex with substrate 1-aminocyclopropane-1-carboxylate, inhibitor 1-aminocyclopropane-1-phosphonate, product alpha-ketobutanoate, and two D-amino acids [Karthikeyan 2004]
Cloning in Pseudomonas sp.: enzyme expression in Agrobacterium tumefaciens strain C58 leading to increased gene transfer of the recombinant bacterium in transfected plant cells, overview [Nonaka 2008]; wild-type enzyme and mutants Y268F and Y294F as His6-tagged proteins in Escherichia coli [Thibodeaux 2011]
Application in Pseudomonas sp.: agriculture (increase of root elongation by 1-aminocyclopropane-1-carboxylic acid using bacteria depends significantly on nutrient status of the plant) [Belimov 2002]
Names used in Pseudomonas sp.: ACC deaminase [Nonaka 2008, Thibodeaux 2011, Nascimento 2014]; ACCD [Thibodeaux 2011]; AcdS [Nascimento 2014]

References:
[Penrose 1997] Penrose, D.M.; Glick, B.R. Enzymes that regulate ethylene levels - 1-aminocyclopropane-1-carboxylic acid (ACC) deaminase, ACC synthase and ACC oxidase (1997), Indian J. Exp. Biol., 35, 1-17.
[Erion 1987] Erion, M.D.; Walsh, C.T. 1-Aminocyclopropanephosphonate: time-dependent inactivation of 1-aminocyclopropanecarboxylate deaminase and Bacillus stearothermophilus alanine racemase by slow dissociation behavior (1987), Biochemistry, 26, 3417-3425.
[Honma 1986] Honma, M. Reaction of 1-aminocyclopropane-1-carboxylate deaminase with beta-chloro-D-alanine (1986), Agric. Biol. Chem., 50, 3189-3190.
[Honma 1985] Honma, M. Chemically reactive sulfhydryl groups of 1-aminocyclopropane-1-carboxylate deaminase (1985), Agric. Biol. Chem., 49, 567-571.
[Liu 1984] Liu, H.W.; Auchus, R.; Walsh, C.T. Stereochemical studies on the reactions catalyzed by the PLP-dependent enzyme 1-aminocyclopropane-1-carboxylate deaminase (1984), J. Am. Chem. Soc., 106, 5335-5348.
[Hill 1984] Hill, R.K.; Prakash, S.R. Stereochemistry of the enzymatic ring opening of 1-aminocyclopropanecarboxylic acid (1984), J. Am. Chem. Soc., 106, 795-796.
[Honma 1983] Honma, M. Enzymatic determination of 1-aminocyclopropane-1-carboxylic acid (1983), Agric. Biol. Chem., 47, 617-618.
[Walsh 1981] Walsh, C.T.; Pascal, R.A.; Johnston, M.; Raines, R.; Dikshit, D.; Krantz, A.; Honma, M. Mechanistic studies on the pyridoxal phosphate enzyme 1-aminocyclopropane-1-carboxylate deaminase from Pseudomonas sp. (1981), Biochemistry, 20, 7509-7519.
[Honma 1979] Honma, M.; Shimomura, T.; Shiraishi, K.; Ichihara, A.; Sakamura, S. Enzymatic deamination of d-coronamic acid: stereoselectivity of 1-aminocyclopropane-1-carboxylate deaminase (1979), Agric. Biol. Chem., 43, 1677-1679.
[Honma 1978] Honma, M.; Shimomura, T. Metabolism of 1-aminocyclopropane-1-carboxylic acid (1978), Agric. Biol. Chem., 42, 1825-1831.
[Li 1996] Li, K.; Du, W.; Que, N.L.S.; Liu, H.W. Mechanistic studies of 1-aminocyclopropane-1-carboxylate deaminase: unique covalent catalysis by coenzyme B6 (1996), J. Am. Chem. Soc., 118, 8763-8764.
[Jacobson 1994] Jacobson, C.B.; Pasternak, J.J.; Glick, B.R. Partial purification and characterization of 1-aminocyclopropane-1-carboxylate deaminase from the plant growth promoting rhizobacterium Pseudomonas putida GR12-2 (1994), Can. J. Microbiol., 40, 1019-1025.
[Penrose 2001] Penrose, D.M.; Moffatt, B.A.; Glick, B.R. Determination of 1-aminocycopropane-1-carboxylic acid (ACC) to assess the effects of ACC deaminase-containing bacteria on roots of canola seedlings (2001), Can. J. Microbiol., 47, 77-80.
[Belimov 2002] Belimov, A.A.; Safronova, V.I.; Mimura, T. Response of spring rape (Brassica napus var. oleifera L.) to inoculation with plant growth promoting rhizobacteria containing 1-aminocyclopropane-1-carboxylate deaminase depends on nutrient status of the plant (2002), Can. J. Microbiol., 48, 189-199.
[Zhao 2003] Zhao, Z.; Chen, H.; Li, K.; Du, W.; He, S.; Liu, H.W. Reaction of 1-amino-2-methylenecyclopropane-1-carboxylate with 1-aminocyclopropane-1-carboxylate deaminase: analysis and mechanistic implications (2003), Biochemistry, 42, 2089-2103.
[Karthikeyan 2004] Karthikeyan, S.; Zhou, Q.; Zhao, Z.; Kao, C.L.; Tao, Z.; Robinson, H.; Liu, H.W.; Zhang, H. Structural analysis of Pseudomonas 1-aminocyclopropane-1-carboxylate deaminase complexes: insight into the mechanism of a unique pyridoxal-5-phosphate dependent cyclopropane ring-opening reaction (2004), Biochemistry, 43, 13328-13339.
[Hontzeas 2004] Hontzeas, N.; Zoidakis, J.; Glick, B.R.; Abu-Omar, M.M. Expression and characterization of 1-aminocyclopropane-1-carboxylate deaminase from the rhizobacterium Pseudomonas putida UW4: a key enzyme in bacterial plant growth promotion (2004), Biochim. Biophys. Acta, 1703, 11-19.
[Shaharoona 2006] Shaharoona, B.; Arshad, M.; Zahir, Z.A. Effect of plant growth promoting rhizobacteria containing ACC-deaminase on maize (Zea mays L.) growth under axenic conditions and on nodulation in mung bean (Vigna radiata L.) (2006), Lett. Appl. Microbiol., 42, 155-159.
[Sergeeva 2006] Sergeeva, E.; Shah, S.; Glick, B.R. Growth of transgenic canola (Brassica napus cv. Westar) expressing a bacterial 1-aminocyclopropane-1-carboxylate (ACC) deaminase gene on high concentrations of salt (2006), World J. Microbiol. Biotechnol., 22, 277-282.
[Cheng 2007] Cheng, Z.; Park, E.; Glick, B.R. 1-Aminocyclopropane-1-carboxylate deaminase from Pseudomonas putida UW4 facilitates the growth of canola in the presence of salt. (2007), Can. J. Microbiol., 53, 912-918.
[Nonaka 2008] Nonaka, S.; Sugarawa, M.; Minamisawa, K.; Yuhashi, K.-i.; Ezura, H. 1-Aminocyclopropane-1-carboxylate deaminase enhances Agrobacterium tumefaciens-mediated gene transfer into plant cells (2008), Appl. Environ. Microbiol., 74, 2526-2528.
[Shaharoona 2007] Shaharoona, B.; Arshad, M.; Khalid, A. Differential response of etiolated pea seedlings to inoculation with Rhizobacteria capable of utilizing 1-aminocyclopropane-1-carboxylate or L-methionine (2007), J. Microbiol., 45, 15-20.
[Cheng 2008] Cheng, Z.; Duncker, B.P.; McConkey, B.J.; Glick, B.R. Transcriptional regulation of ACC deaminase gene expression in Pseudomonas putida UW4 (2008), Can. J. Microbiol., 54, 128-136.
[Rodriguez 2008] Rodriguez, H.; Vessely, S.; Shah, S.; Glick, B.R. Effect of a nickel-tolerant ACC deaminase-producing Pseudomonas strain on growth of nontransformed and transgenic canola plants (2008), Curr. Microbiol., 57, 170-174.
[Gamalero 2008] Gamalero, E.; Berta, G.; Massa, N.; Glick, B.R.; Lingua, G. Synergistic interactions between the ACC deaminase-producing bacterium Pseudomonas putida UW4 and the AM fungus Gigaspora rosea positively affect cucumber plant growth (2008), FEMS Microbiol. Ecol., 64, 459-467.
[Jalili 2008] Jalili, F.; Khavazi, K.; Pazira, E.; Nejati, A.; Rahmani, H.A.; Sadaghiani, H.R.; Miransari, M. Isolation and characterization of ACC deaminase-producing fluorescent pseudomonads, to alleviate salinity stress on canola (Brassica napus L.) growth (2008), J. Plant Physiol., 166, 667-674.
[Todorovic 2008] Todorovic, B.; Glick, B.R. The interconversion of ACC deaminase and D-cysteine desulfhydrase by diected mutagenesis (2008), Planta, 229, 193-205.
[Zahir 2009] Zahir, Z.A.; Ghani, U.; Naveed, M.; Nadeem, S.M.; Asghar, H.N. Comparative effectiveness of Pseudomonas and Serratia sp. containing ACC-deaminase for improving growth and yield of wheat (Triticum aestivum L.) under salt-stressed conditions (2009), Arch. Microbiol., 191, 415-424.
[Hao 2010] Hao, Y.; Charles, T.C.; Glick, B.R. ACC deaminase increases the Agrobacterium tumefaciens-mediated transformation frequency of commercial canola cultivars (2010), FEMS Microbiol. Lett., 307, 185-190.
[Thibodeaux 2011] Thibodeaux, C.J.; Liu, H.W. Mechanistic studies of 1-aminocyclopropane-1-carboxylate deaminase: characterization of an unusual pyridoxal 5-phosphate-dependent reaction (2011), Biochemistry, 50, 1950-1962.
[Nascimento 2014] Nascimento, F.; Rossi, M.; Soares, C.; McConkey, B.; Glick, B. New insights into 1-aminocyclopropane-1-carboxylate (ACC) deaminase phylogeny, evolution and ecological significance (2014), PLoS ONE, 9, e99168.
[Subramanian 2015] Subramanian, P.; Krishnamoorthy, R.; Chanratana, M.; Kim, K.; Sa, T. Expression of an exogenous 1-aminocyclopropane-1-carboxylate deaminase gene in psychrotolerant bacteria modulates ethylene metabolism and cold induced genes in tomato under chilling stress (2015), Plant Physiol. Biochem., 89, 18-23 .
[Kong 2015] Kong, Z.; Glick, B.; Duan, J.; Ding, S.; Tian, J.; McConkey, B.; Wei, G. Effects of 1-aminocyclopropane-1-carboxylate (ACC) deaminase-overproducing Sinorhizobium meliloti on plant growth and copper tolerance of Medicago lupulina (2015), Plant Soil, 391, 383-398 .
[Gontia-Mishra 2017] Gontia-Mishra, I.; Sapre, S.; Kachare, S.; Tiwari, S. Molecular diversity of 1-aminocyclopropane-1-carboxylate (ACC) deaminase producing PGPR from wheat (Triticum aestivum L.) rhizosphere (2017), Plant Soil, 414, 213-227 .